Organism: Homo sapiens

Regulation collected from pathway and interaction resources:
- STRADA (STE20-related kinase adapter protein alpha) activates [this gene product] [HINT, HPRD, IntAct, Lit-BM-17, REACH, SIGNOR, SPIKE, Wang; PMID 12805220, 14676191, 19513107, 19892943, 20562859, 21860411, 25852190, 26479318, 32707033, 33961781, 34591612, 35271311, 15733851, 25241761, 15561763, 17482549]
- ATM (Serine-protein kinase ATM) activates [this gene product] [ACSN, HPRD, HPRD-phos, NetworKIN, PhosphoPoint, PhosphoSite, REACH, RLIMS-P, SIGNOR, SPIKE, Sparser, dbPTM, iPTMnet, phosphoELM; PMID 12234250, 20160076, 11853558, 17570479, 17010524, 20864035, 21191146, 25244018, 25329316, 25488815, 29284117, 33311531, 33868575, 12805220]
- PRKCZ (Protein kinase C zeta type) activates [this gene product] [HPRD, Kinexus, PhosphoSite, RLIMS-P, SIGNOR, Sparser, iPTMnet, phosphoELM; PMID 11853558, 16407220, 18250273, 18321849, 19414597, 30360525]
- [this gene product] ([this gene product]) activates (majority of sources) or inhibits [this gene product] [HINT, HPRD, Kinexus, PhosphoSite, SIGNOR, dbPTM, iPTMnet, phosphoELM; PMID 12805220, 14676191, 20562859, 11668633, 11430832, 11853558]
- FYN (Tyrosine-protein kinase Fyn) inhibits [this gene product] [REACH, SIGNOR, Sparser, iPTMnet; PMID 20142099, 21428801, 24586906, 27416781, 32336052]
- PRKACA (cAMP-dependent protein kinase catalytic subunit alpha) activates [this gene product] [HPRD, HPRD-phos, NCI-PID, PhosphoPoint, PhosphoSite, SIGNOR, Wang, iPTMnet, phosphoELM; PMID 11297520, 11853558, 17482549, 10642527, 17482548]
- RPS6KA1 (Ribosomal protein S6 kinase alpha-1) inhibits [this gene product] [HPRD, PhosphoPoint, PhosphoSite, SIGNOR, Sparser, iPTMnet, phosphoELM; PMID 11297520, 11853558, 25846811, 27849007, 28522753]
- PRKAA2 (5'-AMP-activated protein kinase catalytic subunit alpha-2) acts on [this gene product] [HINT, HPRD, PhosphoPoint; PMID 14985505, 19274086, 10642499]
- PRKDC (DNA-dependent protein kinase catalytic subunit) acts on [this gene product] [ACSN, NetworKIN, Sparser, iPTMnet; PMID 12234250, 20160076, 17570479]
- RPS6KA3 (Ribosomal protein S6 kinase alpha-3) acts on [this gene product] [HPRD, HPRD-phos, NetworKIN, PhosphoPoint, PhosphoSite, iPTMnet, phosphoELM; PMID 11297520, 11853558, 17570479]
- MAPK1 (Mitogen-activated protein kinase 1) inhibits [this gene product] [SIGNOR, Sparser, iPTMnet; PMID 25679014, 25846811]
- RPS6KA2 (Ribosomal protein S6 kinase alpha-2) acts on [this gene product] [HPRD, PhosphoPoint, PhosphoSite, phosphoELM; PMID 11297520, 11853558]
- RPS6KA5 (Ribosomal protein S6 kinase alpha-5) acts on [this gene product] [HPRD, PhosphoPoint, PhosphoSite, iPTMnet, phosphoELM; PMID 11297520, 11853558]
- RPS6KB1 (Ribosomal protein S6 kinase beta-1) acts on [this gene product] [HPRD, HPRD-phos, PhosphoPoint, PhosphoSite, iPTMnet, phosphoELM; PMID 11297520, 11853558]
- SIRT1 (NAD-dependent protein deacetylase sirtuin-1) acts on [this gene product] [ACSN, REACH; PMID 18687677, 27494711]
- APPL1 (DCC-interacting protein 13-alpha) activates [this gene product] [KEGG, SIGNOR; PMID 19520843]
- LCK (Tyrosine-protein kinase Lck) acts on [this gene product] [REACH, Sparser, iPTMnet; PMID 28625738]
- MAPK3 (Mitogen-activated protein kinase 3) inhibits [this gene product] [SIGNOR, iPTMnet; PMID 25846811]
- MARK2 (Serine/threonine-protein kinase MARK2) acts on [this gene product] [HPRD, PhosphoPoint; PMID 14976552]
- Signalling regulators without a cited paper, each inhibits [this gene product]: BRAF, STK26 [Wang]
- Signalling regulators without a cited paper, each activates [this gene product]: EPHB2 [Wang]; PRKCI [KEGG]
- Signalling regulators without a cited paper, each acts on [this gene product]: RPS6KA4, RSKR [HPRD, PhosphoSite, phosphoELM]; RPS6KA6 [HPRD, PhosphoSite, iPTMnet, phosphoELM]
- ESR1 (Estrogen receptor) represses transcription of [this gene product] [ExTRI, HTRIdb, NTNU.Curated, PAZAR, ReMap, DoRothEA confidence B; PMID 21689749, 22226967, 18414489]
- FOXO3 (Forkhead box protein O3) activates (majority of sources) or inhibits [this gene product] [DoRothEA-A, ExTRI, HOCOMOCO, JASPAR, NTNU.Curated, ORegAnno, SIGNOR, DoRothEA confidence A; PMID 22412893, 22848740]
- SP1 (Transcription factor Sp1) induces transcription of [this gene product] [DoRothEA-A, ExTRI, ORegAnno, TRRUST, DoRothEA confidence A; PMID 22412893, 23995788]
- FOXO4 (Forkhead box protein O4) induces transcription of [this gene product] [ORegAnno, DoRothEA confidence D; PMID 22412893]
- MYC (Myc proto-oncogene protein) regulates transcription of [this gene product] [HTRIdb; PMID 18414489]
- NFYA (Nuclear transcription factor Y subunit alpha) induces transcription of [this gene product] [TRRUST, DoRothEA confidence D; PMID 22412893]
- NFYB (Nuclear transcription factor Y subunit beta) induces transcription of [this gene product] [TRRUST, DoRothEA confidence D; PMID 22412893]
- NKX2-1 (Homeobox protein Nkx-2.1) represses transcription of [this gene product] [ExTRI, TRRUST, DoRothEA confidence D; PMID 23995788]
- NR1H4 (Bile acid receptor) induces transcription of [this gene product] [TRRUST, DoRothEA confidence D; PMID 22265968]
- STAT3 (Signal transducer and activator of transcription 3) induces transcription of [this gene product] [TRRUST, DoRothEA confidence D; PMID 24913037]
- STAT5A (Signal transducer and activator of transcription 5A) induces transcription of [this gene product] [TRRUST, DoRothEA confidence D; PMID 24913037]
- hsa-miR-155* targets the mRNA of [this gene product] [ncRDeathDB; PMID 25155037]
- hsa-miR-155-5p targets the mRNA of [this gene product] [ncRDeathDB; PMID 25155037]
- hsa-miR-199a* targets the mRNA of [this gene product] [miRTarBase; PMID 22265968]
- hsa-miR-451a targets the mRNA of [this gene product] [ncRDeathDB; PMID 23886157]
- hsa-miR-451b targets the mRNA of [this gene product] [ncRDeathDB; PMID 23886157]
- hsa-miR-93 targets the mRNA of [this gene product] [miRTarBase; PMID 28382150]
- Small molecules without a cited paper, each acts on [this gene product]: 148124, 6442177 [CancerDrugsDB]
- Phosphorylation at Thr185 by [this gene product] [BEL-Large-Corpus, PhosphoSite, SIGNOR; PMID 12805220, 19029933]
- Phosphorylation at Thr189 by [this gene product] [BEL-Large-Corpus, HPRD, KEA, PhosphoSite, RLIMS-P, SIGNOR, phosphoELM; PMID 11430832, 11668633, 11853558, 19029933]
- Phosphorylation at Tyr261 by FYN [REACH, SIGNOR, Sparser; PMID 20142099, 21428801, 24586906, 27416781, 32336052]
- Phosphorylation at Ser307 by PRKCZ [PhosphoSite, RLIMS-P, SIGNOR, Sparser; PMID 19414597, 30360525]
- Phosphorylation at Thr336 by [this gene product] [BEL-Large-Corpus, HPRD, KEA, PhosphoSite, RLIMS-P, SIGNOR; PMID 11853558, 12552571, 12805220, 19029933, 22575644, 26856538]
- Phosphorylation at Thr363 by ATM [HPRD, KEA, PhosphoSite, REACH, RLIMS-P, SIGNOR, Sparser, dbPTM, phosphoELM; PMID 11853558, 12234250, 17570479, 17010524, 20864035, 21191146, 25244018, 25329316, 25488815, 29284117, 33311531, 33868575, 12805220]; [this gene product] [HPRD, PhosphoSite, RLIMS-P, SIGNOR, phosphoELM; PMID 11853558, 12805220]
- Phosphorylation at Thr367 by ATM [SIGNOR; PMID 12234250]
- Phosphorylation at Ser399 by PRKCZ [PhosphoSite]
- Phosphorylation at Thr402 by [this gene product] [PhosphoSite, SIGNOR; PMID 12805220]
- Phosphorylation at Ser428 by PRKACA [HPRD, KEA, NCI-PID, PhosphoSite, SIGNOR, phosphoELM; PMID 11297520, 11853558, 10642527, 17482548, 17482549]; PRKCZ [HPRD, KEA, PhosphoSite, RLIMS-P, SIGNOR, Sparser, phosphoELM; PMID 11853558, 16407220, 18250273, 18321849]; RPS6KA1 [HPRD, KEA, PhosphoSite, SIGNOR, Sparser, phosphoELM; PMID 11297520, 11853558, 25846811, 27849007]; RPS6KA3 [HPRD, KEA, PhosphoSite, phosphoELM; PMID 11297520, 11853558, 17570479]; [this gene product] [HPRD, PhosphoSite, REACH, phosphoELM; PMID 24551069, 29507591]; RPS6KB1 [HPRD, KEA, PhosphoSite, phosphoELM; PMID 11297520, 11853558]; RPS6KA5 [HPRD, KEA, PhosphoSite, phosphoELM; PMID 11297520, 11853558]; RPS6KA2 [HPRD, KEA, PhosphoSite, phosphoELM; PMID 11297520, 11853558]; MAPK1 [SIGNOR, Sparser; PMID 25679014, 25846811]; MAPK3 [SIGNOR; PMID 25846811]; RPS6KA4 [HPRD, PhosphoSite, phosphoELM]; RPS6KA6 [HPRD, PhosphoSite, phosphoELM]; RSKR [HPRD, PhosphoSite, phosphoELM]
- Binding partners, no direction known: COPS4 [HINT, IntAct; PMID 25852190, 32707033, 34591612]; FKBP5 [HINT, IntAct, Lit-BM-17; PMID 14676191, 20562859, 25852190, 32707033, 33961781, 34591612, 25036637]; HSP90AA1 [HINT, IntAct, Lit-BM-17; PMID 14676191, 32707033, 33961781, 25036637, 14668798, 21860411, 22939624]; HSP90AB1 [HINT, IntAct, Lit-BM-17; PMID 32707033, 33961781, 22939624]; PPFIA1 [Cui2007, Wang]; YWHAZ [HINT, IntAct; PMID 22575644, 28368277]

Intercellular roles and location: intracellular, receptor
SIGNOR pathways: AMPK Signaling
NetPath pathways: Epidermal growth factor receptor (EGFR); Ghrelin; Transforming growth factor beta (TGF-beta) receptor
SignaLink pathways: Receptor tyrosine kinase; WNT

Target: STK11
Identifier: Q15831
Protein name: Serine/threonine-protein kinase STK11